EC 3.5.4.6: AMP deaminase (BRENDA) (part 1 of 3)
Reaction: AMP + H2O = IMP + NH3
Class: Hydrolases > Acting on carbon-nitrogen bonds, other than peptide bonds > In cyclic amidines
Synonyms: 5'-adenosine monophosphate deaminase, 5'-adenylic acid deaminase, 5-adenylate deaminase, 5-adenylic acid deaminase, 5-AMP aminohydrolase, 5-AMP deaminase, adenosine 5-monophosphate deaminase, adenosine 5-phosphate aminohydrolase, adenosine 5-phosphate deaminase, adenosine monophosphate deaminase, adenosine monophosphate deaminase 3, adenosine monophosphate deaminase-1, adenyl deaminase, adenylate aminohydrolase, adenylate deaminase, adenylate desaminase, adenylic acid deaminase, adenylic deaminase, AMP aminase, AMP deaminase, AMP deaminase 3, AMP deaminase H-type, AMP deaminase isoform E, AMP deaminase type 3, AMP deaminase1, AMP-aminohydrolase, AMP-deaminase, AmpD, AMPD1, AMPD2, AMPD3, AMPDA, deaminase, adenylate, embryonic factor 1, EMBRYONIC FACTOR1, Erythrocyte AMP deaminase, FAC1, Heart-type AMPD, Myoadenylate deaminase
BRENDA pathways: purine metabolism
KEGG pathways: Biosynthesis of secondary metabolites; Purine metabolism
MetaCyc pathways: adenosine nucleotides degradation I

Protein in Homo sapiens: studied in [Lian 1978, Yun 1978, Nathans 1979, Stankiewicz 1981, Kaletha 1988, Bausch-Jurken 1995, Nowak 1992, Nagel-Starczynowska 1993, Szydlowska 2002, Mahnke 2005, Kolek 2005, Dutka 2004, Szydlowska 2004, Sabina 2006, Sabbatini 2006, Roszkowska 2008, Sabina 2009, Szydlowska 2008, Borkowski 2008a, Lindell 2010, Taegtmeyer 2009, Swieca 2010, Rybakowska 2011, Rybakowska 2015, Kouzu 2015]; studied in [Joshi 2016]; 4 isoenzymes [Ogasawara 1982]; AMPD1, AMPD2 and AMPD3 [Mahnke-Zizelman 1998]; C34T mutation of the AMPD1 gene is detected in a elite, male white endurance runner (28 years of age). World class status in endurance running can be reached despite partial deficiency in muscle AMPD [Lucia  2006]; AMPD1 (P23109), AMPD3 (Q01432), AMPD2 (Q01433) [Rybakowska 2016]
Natural substrates and products in Homo sapiens: key enzyme of nucleotide breakdown is involved in regulation of adenine nucleotide pool in the liver [Szydlowska 2002]; AMP + H2O => IMP + NH3 [Rybakowska 2011, Joshi 2016]; AMP + H2O -> IMP + NH3 [Rybakowska 2015]
Substrates and products in Homo sapiens: AMP + H2O -> IMP + NH3 [Lian 1978, Yun 1978, Nathans 1979, Ogasawara 1982, Stankiewicz 1981, Kaletha 1988, Mahnke-Zizelman 1998, Nowak 1992, Nagel-Starczynowska 1993, Szydlowska 2002, Sabina 2006, Sabbatini 2006, Roszkowska 2008, Sabina 2009, Szydlowska 2008, Borkowski 2008a, Lindell 2010]; AMP + H2O => IMP + NH3 [Bausch-Jurken 1995, Swieca 2010]; 5'-AMP + H2O -> IMP + NH3 [Dutka 2004]
Metals and ions in Homo sapiens: Cs+ (activates) [Lian 1978]; K+ (activates) [Lian 1978]; Li+ (activates) [Lian 1978]; Na+ (activates) [Lian 1978]; Rb+ (activates) [Lian 1978]; Zn2+ (human muscle AMP-deaminase probably a zinc metalloenzyme) [Stankiewicz 1981]; Ca2+ (activates erythrocyte AMP deaminase [isoform E (AMPD3)] through a protein-protein interaction between calmodulin and the N-terminal domain of the AMPD3 polypeptide) [Mahnke 2005]
Activators (+) in Homo sapiens: ADP (activates) [Lian 1978, Nowak 1992]; ATP (activates) [Lian 1978, Nowak 1992, Nagel-Starczynowska 1993]; dATP (activates) [Lian 1978]; ATP activates [Bausch-Jurken 1995]; Ca2+-calmodulin [Sabina 2006]; Calmodulin (Ca2+-calmodulin activates erythrocyte AMPD in conditions of disturbed calcium homeostasis during sickle cell disease) [Sabina 2009]
Inhibitors (-) in Homo sapiens: 2'-AMP (in the absence of ATP) [Lian 1978]; 2,3-diphosphoglyceric acid (ATP counteracts inhibition) [Lian 1978]; 3'-AMP (in the absence of ATP) [Lian 1978]; 5'-IMP (in the absence of ATP) [Lian 1978]; Br- [Lian 1978]; Cl- [Lian 1978]; F- [Lian 1978]; I- [Lian 1978]; GTP [Yun 1978]; phosphate (weak) [Nowak 1992]; phosphate [Nagel-Starczynowska 1993]; 3-[2-(3-carboxy-4-bromo-5,6,7,8-tetrahydronaphthyl)ethyl]-3,6,7,8-tetrahydroimidazo[4,5-d][1,3]diazepin-8-ol (specific inhibitor) [Borkowski 2008a]; 1-bromo-4-[2-(8-hydroxy-7,8-dihydroimidazo[4,5-d][1,3]diazepin-3(6H)-yl)ethyl]-5,6,7,8-tetrahydronaphthalene-2-carboxylic acid [Lindell 2010]; 3-[2-(3-carboxy-5,6,7,8-tetrahydronaphthyl)-ethyl]imidazo[2,1-f][1,2,4]triazine (good inhibitor of isozyme AMPD3) [Lindell 2010]; 3-[2-(8-hydroxy-7,8-dihydroimidazo[4,5-d][1,3]diazepin-3(6H)-yl)ethyl]benzoic acid [Lindell 2010]; 3-[2-(imidazo[2,1-f][1,2,4]triazin-7-yl)ethyl]benzoic acid [Lindell 2010]; 4-[2-(8-hydroxy-7,8-dihydroimidazo[4,5-d][1,3]diazepin-3(6H)-yl)ethyl]-5,6,7,8-tetrahydronaphthalene-2-carboxylic acid [Lindell 2010]; coformycin 5'-phosphate (extremely potent AMPD inhibitor) [Lindell 2010]; phosphate (competitive inhibitor of the term placenta enzyme, AMP-deaminase from preterm placenta is not inhibited by physiological concentrations of orthophosphate at low substrate concentration range in contrast to the enzyme from the term organ) [Rybakowska 2011]
IC50 in Homo sapiens: 0.0009 mM for 3-[2-(3-carboxy-5,6,7,8-tetrahydronaphthyl)-ethyl]imidazo[2,1-f][1,2,4]triazine (isozyme AMPD3, pH and temperature not specified in the publication) [Lindell 2010]; 0.0023 mM for 3-[2-(3-carboxy-5,6,7,8-tetrahydronaphthyl)-ethyl]imidazo[2,1-f][1,2,4]triazine (isozyme AMPD2, pH and temperature not specified in the publication) [Lindell 2010]; 0.0057 mM for 3-[2-(3-carboxy-5,6,7,8-tetrahydronaphthyl)-ethyl]imidazo[2,1-f][1,2,4]triazine (isozyme AMPD1, pH and temperature not specified in the publication) [Lindell 2010]; 0.1 mM for 3-[2-(imidazo[2,1-f][1,2,4]triazin-7-yl)ethyl]benzoic acid (isozyme AMPD2, pH and temperature not specified in the publication) [Lindell 2010]; 0.31 mM for 3-[2-(imidazo[2,1-f][1,2,4]triazin-7-yl)ethyl]benzoic acid (isozyme AMPD1, pH and temperature not specified in the publication) [Lindell 2010]; 0.37 mM for 3-[2-(imidazo[2,1-f][1,2,4]triazin-7-yl)ethyl]benzoic acid (isozyme AMPD3, pH and temperature not specified in the publication) [Lindell 2010]
KM in Homo sapiens: 1 mM for AMP [Nathans 1979]; kinetics, stearyl-CoA influences the reaction kinetics [Szydlowska 2002]; at pH 7.0 the reaction catalysed by AMP-deaminase from human preterm placenta follows a well depicted sigmoid-shaped kinetic profile, with a half-saturation constant (S0.5) value of about 9.2 mM. Phosphate hardly influences the kinetic profile diminishing the S0.5 constant value slightly to 8.1 mM. Addition into the medium of 1 mM adenine nucleotide, ADP or ATP, transforms the sigmoid-shaped profile of the control kinetic curve into a hyperbolic one, diminishing simultaneously the value of the S0.5 constant from 9.2 mM to 2.4 mM, respectively. Kinetic analysis, overview [Rybakowska 2011]
Specific activity in Homo sapiens: 5.7 µmol/min/mg [Lian 1978]; 125 µmol/min/mg (delta M90 AMPD3 mutant) [Mahnke-Zizelman 1998]; 865 µmol/min/mg (wild-type AMPD3) [Mahnke-Zizelman 1998]; 1850 µmol/min/mg (wild-type AMPD1) [Mahnke-Zizelman 1998]; 3112 µmol/min/mg (DELTA L96 AMPD1 mutant) [Mahnke-Zizelman 1998]; 0.008 µmol/min/mg [Nowak 1992]; 0.077 µmol/min/mg (non significant differences in enzyme activity are observed between homogenates from HCC tumor fragments and tumor surrounding fragments of the liver, where the specific activity is about 0.077 micromole/min/mg of protein) [Szydlowska 2008]; 0.01 µmol/min/mg (enzyme from 40th week-old placenta, in 0.1 M succinate buffer, pH 6.5, at 5 mM substrate (AMP) concentration, at 30°C) [Swieca 2010]; 0.025 µmol/min/mg (enzyme from 33rd week-old placenta, in 0.1 M succinate buffer, pH 6.5, at 5 mM substrate (AMP) concentration, at 30°C) [Swieca 2010]; 0.037 µmol/min/mg (enzyme from 25th week-old placenta, in 0.1 M succinate buffer, pH 6.5, at 5 mM substrate (AMP) concentration, at 30°C) [Swieca 2010]
Function in Homo sapiens: physiological function (during pregnancy the isoform composition of human placental AMP-deaminase changes as an adaptation of enzyme to changing metabolic requirements of the growing fetus, overview) [Rybakowska 2011]; physiological function (the enzyme plays a role in supplying guanylates required for the intensive multiplication of thymocytes) [Rybakowska 2015]; metabolism (ATP depletion due to excessive degradation of adenine nucleotides by up-regulated AMP deaminase underlies ventricular stiffening during acute pressure overloading in Type 2 diabetes mellitus hearts) [Kouzu 2015]; metabolism (high ammonia production in McArdle patients is not based on enzyme induction of AMP deaminase (AMPD) and adenylate kinase but possibly due to kinetic activation of the enzyme AMPD by increased concentration of the substrate AMP) [Joshi 2016]
Expression in Homo sapiens: down-regulated (during pregnancy the activity of AMP-deaminase in developing human placenta gradually decreases, being in homogenates of mature, term placenta (about 40 weeks of gestation) one fourth to one third of that in homogenates of immature (about 25 weeks of gestation) organ) [Swieca 2010]
Source tissue in Homo sapiens: erythrocyte [Lian 1978, Yun 1978, Nathans 1979, Ogasawara 1982, Mahnke 2005, Sabina 2006, Sabina 2009]; brain [Ogasawara 1982]; liver [Ogasawara 1982, Szydlowska 2002, Szydlowska 2004, Szydlowska 2008]; muscle (skeletal muscle) [Ogasawara 1982, Stankiewicz 1981, Kaletha 1988]; kidney (cortex and medulla) [Nowak 1992]; uterus (smooth muscle) [Nagel-Starczynowska 1993]; blood the study fails to confirm a survival benefit among heart failure patients carrying the AMPD1 T-allele (C34T) [Kolek 2005]; liver (normal and cirrhotic) [Dutka 2004]; hepatocellular carcinoma cell [Szydlowska 2004]; skeletal muscle [Sabbatini 2006, Borkowski 2008a]; placenta (isozymes AMPD2 and AMPD3, but not isozyme AMPD1 are expressed in term placenta, the expression level of AMPD3 is a half of that presented by AMPD2) [Roszkowska 2008]; hepatoma cell [Szydlowska 2008]; placenta [Swieca 2010]; placenta (preterm placenta. During pregnancy the isoform composition of human placental AMP-deaminase changes. High catalytic efficiency of the enzyme at early phase of the pregnancy) [Rybakowska 2011]; thymus [Rybakowska 2015]; skeletal muscle (the activity of AMPD1 in the muscles of patients with Myasthenia gravis is significantly higher than in the Myasthenia gravis-free individuals) [Rybakowska 2016]; skeletal muscle (the activity of AMPD3 in the muscles of patients with Myasthenia gravis is lower than in the Myasthenia gravis-free individuals) [Rybakowska 2016]; skeletal muscle (the expression of AMPD2 gene, extremely weak in mature skeletal muscles of healthy individuals, is also weak in the muscles of Myasthenia gravis patients) [Rybakowska 2016]; myocardium [Kouzu 2015]; muscle [Joshi 2016]
Variants in Homo sapiens: DELTAL96 (AMPD1 mutant, higher specific activity) [Mahnke-Zizelman 1998]; DELTAM90 (AMPD3 mutant, lower specific activity) [Mahnke-Zizelman 1998]; C34T (mutation of the AMPD1 gene is detected in a elite, male white endurance runner (28 years of age). World class status in endurance running can be reached despite partial deficiency in muscle AMPD) [Lucia  2006]; C34T (devoid of AMPD activity) [Sabbatini 2006]
Subunits in Homo sapiens: tetramer (4 * 80000-85000) [Ogasawara 1982, Kaletha 1988]; tetramer (4*37000, SDS-PAGE) [Nowak 1992]; oligomer (x * 68000, at least 3 different oligomeric forms of the enzyme, probably dimers, tetramers, and hexamers, SDS-PAGE) [Szydlowska 2002]; in contrast to AMP-deaminase isolated from the normal, healthy liver, where presence of relatively large (68 kDa) protein fragment is also detected, only smaller protein fragments are identified, while SDS-PAGE of AMP-deaminase isolated from the cirrhotic liver is performed [Dutka 2004]; in enzyme from healthy liver beside immunologically reactive 92000 Da protein fragment, corresponding to the full size of the enzyme subunit, also a smaller, immunologically reactive protein fragment 68000 Da is identified in the gel. When SDS-PAGE of AMP-deaminase isolated from neo-plasmatic liver is performed only presence of protein fragment 68000 Da was detected [Szydlowska 2004]
Molecular weight in Homo sapiens: 285000 Da (sucrose density gradient centrifugation) [Yun 1978]; 150000 Da (gel filtration) [Nowak 1992]; 145000 Da (gel filtration) [Nagel-Starczynowska 1993]; 68000 Da (x * 68000, at least 3 different oligomeric forms of the enzyme, probably dimers, tetramers, and hexamers, SDS-PAGE) [Szydlowska 2002]; 140000-400000 Da (3 different oligomeric enzyme forms of 140 kDa, 280 kDa, and 400 kDa, gel filtration) [Szydlowska 2002]; 85000 Da (SDS-PAGE) [Sabbatini 2006]; 68000 Da (SDS-PAGE, 92000 and 68000 Da fragments of the enzyme react with specific polyclonal anti-(human) AMPD2 antibodies) [Szydlowska 2008]; 92000 Da (SDS-PAGE, 92 and 68 kDa fragments of the enzyme react with specificpolyclonal anti-(human) AMPD2 antibodies) [Szydlowska 2008]; 68000 Da (SDS-PAGE) [Swieca 2010]
pH optimum in Homo sapiens: 6.6 [Nowak 1992, Rybakowska 2015]; 7 (assay at) [Szydlowska 2002]; 6 (enzyme from cirrhotic liver) [Dutka 2004]; 6.6 (enzyme from normal liver) [Dutka 2004]
pH range in Homo sapiens: 6-7.2 (pH 6.0: about 55% of maximal activity, pH 7.2: about 55% of maximal activity, normal liver) [Dutka 2004]; AMP-deaminase from preterm placenta is less sensitive to pH changes compared to the enzyme from the term organ [Rybakowska 2011]
Temperature optimum in Homo sapiens: 30 °C (assay at) [Szydlowska 2002]
Stability in Homo sapiens: freezing, unstable [Nathans 1979]; sulfhydryl reagents and monovalent cations in high concentrations stabilize [Nathans 1979]
Storage in Homo sapiens: -20°C, 4 months, less than 10% loss of activity [Lian 1978]
Cloning in Homo sapiens: expression of AMPD1 and AMPD3 in Sf9 cells [Mahnke-Zizelman 1998]; expression in Escherichia coli [Bausch-Jurken 1995]
Purification in Homo sapiens: expression of AMPD1 and AMPD3 in Sf9 cells [Mahnke-Zizelman 1998]; expression in Escherichia coli [Bausch-Jurken 1995]; partially [Szydlowska 2002]; phosphocellulose column chromatography [Borkowski 2008a]; native enzyme from human term and preterm placenta [Rybakowska 2011]
Application in Homo sapiens: medicine (the C34T T allele of the adenosine monophosphate deaminase-1 gene is associated with improved outcome in patients with cardiac dysfunction. Possession of the adenosine monophosphate deaminase-1 T allele is associated with decreased inotropic requirements before heart donation) [Taegtmeyer 2009]
Names used in Homo sapiens: AMP-deaminase [Szydlowska 2002, Roszkowska 2008, Borkowski 2008a, Swieca 2010, Rybakowska 2011]; AMPD1 [Lucia  2006, Rybakowska 2016]; AMP deaminase isoform E [Sabina 2006]; AmpD [Sabbatini 2006, Sabina 2009, Borkowski 2008a, Rybakowska 2015, Kouzu 2015]; AMPD1 (isozyme) [Roszkowska 2008, Lindell 2010]; AMPD2 (isozyme) [Roszkowska 2008, Szydlowska 2008, Lindell 2010]; AMPD3 (isozyme) [Roszkowska 2008, Lindell 2010]; 5'-adenosine monophosphate deaminase [Sabina 2009, Szydlowska 2008]; AMP deaminase [Sabina 2009]; adenosine monophosphate deaminase-1 [Taegtmeyer 2009]; AMPD2 (isoform) [Rybakowska 2015]; AMPD2 [Rybakowska 2016]; AMPD3 [Rybakowska 2016]
KM (mM) in Homo sapiens: 0.6 0.8 AMP AMPD1, endogenous, with 12.5 mM ATP [Bausch-Jurken 1995]; 0.6 1 AMP AMPD1, endogenous, without ATP [Bausch-Jurken 1995]; 1.1 2.2 AMP AMPD2, endogenous, with 12.5 mM ATP [Bausch-Jurken 1995]; 1.4 AMP recombinant AMPD1, with 12.5 mM ATP [Bausch-Jurken 1995]; 3.2 AMP recombinant AMPD1, without ATP [Bausch-Jurken 1995]; 3.5 AMP recombinant AMPD2, with 12.5 mM ATP [Bausch-Jurken 1995]; 4.5 9.9 AMP AMPD2, endogenous, without ATP [Bausch-Jurken 1995]; 11.5 AMP recombinant AMPD2, without ATP [Bausch-Jurken 1995]
Organism in Homo sapiens: AMPD1, AMPD2 and AMPD3 [Bausch-Jurken 1995]
Specific activity (µmol/min/mg) in Homo sapiens: additional information [Bausch-Jurken 1995]

Protein in Oryctolagus cuniculus: studied in [Lee 1957a, Lee 1957b, Lee 1957c, Ranieri-Raggi 1995, Thakkar 1994, Martini 2001, Ranieri-Raggi 2003, Martini 2007, Mangani 2007]; 2 isozymes [Raggi 1987]; AMPD1 (P81072) [Ronca 2018]
Reaction and mechanism in Oryctolagus cuniculus: AMP + H2O = IMP + NH3 (enzyme is associated to the histidine-proline-rich-glycoprotein HPRG via its catalytic subunit in a protein-protein complex) [Ranieri-Raggi 2003]
Natural substrates and products in Oryctolagus cuniculus: AMP + H2O => IMP + NH3 [Ronca 2018]
Substrates and products in Oryctolagus cuniculus: AMP + H2O -> IMP + NH3 [Lee 1957a, Lee 1957b, Lee 1957c, Raggi 1987, Ranieri-Raggi 1995, Martini 2001, Ranieri-Raggi 2003, Martini 2007, Mangani 2007]; 5-deoxyadenylic acid + H2O -> dIMP + NH3 (at 7% or less the rate of AMP) [Lee 1957c]; AMP + H2O => IMP + NH3 [Thakkar 1994]; 6 lysine residues are critical for the pH-dependent positive homotropic cooperativity behaviour of the enzyme, the lysines form a regulatory anionic site to which AMP must bind to stimulate the enzyme at alkaline pH [Martini 2001]
Metals and ions in Oryctolagus cuniculus: KCl (stimulates, no stimulation of the trinitrobenzene sulfonic acid-desensitized enzyme due to blockage of the activation anionic site) [Martini 2001]; K+ (stabilizing the enzyme structure) [Ranieri-Raggi 2003]; Zn2+ (enzyme HPRG component binds to Zn2+) [Ranieri-Raggi 2003]; Zn2+ (dinuclear cocatalytic Zn site, the two Zn2+ ions in the AMPD metallocenter operate together as a single catalytic unit, but have independent functions) [Martini 2007]; Zn2+ (contains a dinuclear zinc site) [Mangani 2007]; Zn2+ (metalloenzyme. The metal binding protein histidine-proline-rich glycoprotein (HPRG) participates in the assembly and maintenance of skeletal muscle AMP deaminase (AMPD1) by acting as a zinc chaperone. Based on the preferential localization of HPRG at the sarcomeric I-band and on the presence of a Zn2+ binding motif in the N-terminal regions of fast TnT and of the AMPD1 catalytic subunit, it is hypothesized that the Zn binding properties of HPRG could promote the association of AMPD1 to the thin filament) [Ronca 2018]
Activators (+) in Oryctolagus cuniculus: K+ (activates, 100-250 mM) [Thakkar 1994]; ADP (wild-type and trinitrobenzene sulfonic acid-desensitized enzyme) [Martini 2001]; native muscle proteinase (limited cleavage increases enzyme activity in presence of low concentrations of K+, probably due to removal of a fragment from the enzyme, which holds the enzyme in an inactive state, cleavage occurs e.g. during storage of both the muscle and the purified enzyme) [Martini 2001]; Trypsin (limited cleavage increases enzyme activity in presence of low concentrations of K+, probably due to removal of a fragment from the enzyme, which holds the enzyme in an inactive state) [Martini 2001]
Inhibitors (-) in Oryctolagus cuniculus: Ag+ [Lee 1957c]; Ca2+ [Lee 1957c]; Cd2+ [Lee 1957c]; Cu2+ [Lee 1957c]; diphosphate [Lee 1957c]; F- [Lee 1957c]; Fe3+ [Lee 1957c]; iodoacetate (not) [Lee 1957c]; Mn2+ [Lee 1957c]; Ni2+ [Lee 1957c]; phosphate [Lee 1957c]; Protamine sulfate [Lee 1957c]; Zn2+ [Lee 1957c]; ATP (diethyl pyrocarbonate desensitizes inhibition) [Ranieri-Raggi 1995]; GTP (diethyl pyrocarbonate desensitizes inhibition) [Ranieri-Raggi 1995]; coformycin [Thakkar 1994]; GTP [Thakkar 1994]; 5,5-dithio-bis(2-nitrobenzoic acid) (reaction with thiol groups, leads to a decrease of 20-30% in Vmax) [Martini 2001]; ATP (connection between the operation of the hypothesized anionic activating site, responsible for positive homotropic cooperativity, and the inhibition exerted by anionic compounds that compete for the same site, among them ATP is most efficient, no inhibition of the trinitrobenzene sulfonic acid-desensitized enzyme) [Martini 2001]; GTP (wild-type and trinitrobenzene sulfonic acid-desensitized enzyme) [Martini 2001]; trinitrobenzene sulfonic acid (regulatory function on activity and inhibition by other compounds, e.g. ATP, overview) [Martini 2001]; phosphate (competitive inhibitor, stabilizing the tetrameric enzyme structure) [Ranieri-Raggi 2003]; ATP (at pH 5.9 in the absence of fluoride, ATP exerts a biphasic effect; less than 0.003 mM ATP act as an inhibitor, whereas increasing ATP concentrations above 0.003 mM reverse the inhibition) [Martini 2007]; fluoride (over the pH range 5.9-7.5 fluoride ion acts as pure uncompetitive inhibitor of AMPD, with the Ki increasing from 1 to 30 mM) [Martini 2007]
KM in Oryctolagus cuniculus: 1.4 mM for AMP [Lee 1957c]; 0.54 mM for AMP [Thakkar 1994]; kinetics [Martini 2001]; 0.9 mM for AMP (pH 6.5, 20°C, wild-type enzyme) [Martini 2001]; 1 mM for AMP (pH 6.5, 20°C, trinitrobenzene sulfonic acid-treated enzyme) [Martini 2001]; 0.4 mM for AMP (crude enzyme extract, pH 6.5, 20°C) [Ranieri-Raggi 2003]; 0.6 mM for AMP (imidazole-eluted purified enzyme, pH 6.5, 20°C) [Ranieri-Raggi 2003]; 1 mM for AMP (EDTA-eluted purified enzyme, pH 6.5, 20°C) [Ranieri-Raggi 2003]
Specific activity in Oryctolagus cuniculus: 900-1100 µmol/min/mg [Ranieri-Raggi 1995]; 1100 µmol/min/mg (purified enzyme) [Martini 2001, Ranieri-Raggi 2003]
Function in Oryctolagus cuniculus: physiological function (the enzyme appears to play a role in regulation of relative concentrations of intracellular purine nucleotide pools, the stabilization of adenylate energy charge, and the deamination of amino acids via the purine nucleotide cycle) [Ronca 2018]
Source tissue in Oryctolagus cuniculus: muscle (skeletal muscle) [Lee 1957a, Raggi 1987, Ranieri-Raggi 1995]; heart [Thakkar 1994]; skeletal muscle (from back and hind leg) [Martini 2001]; skeletal muscle [Ranieri-Raggi 2003, Martini 2007, Mangani 2007, Ronca 2018]
Post-translational modification in Oryctolagus cuniculus: glycoprotein (enzyme contains a histidine-proline-rich-glycoprotein HPRG component) [Ranieri-Raggi 2003]
Subunits in Oryctolagus cuniculus: x * 70000-95000, histidine-proline-rich-glycoprotein HPRG component, partially proteolyzed or deglycosylated, SDS-PAGE [Ranieri-Raggi 2003]; enzyme contains a histidine-proline-rich-glycoprotein HPRG component, bound via its catalytic subunit in a protein-protein complex, which is critical for the enzyme stability, disulfide bridges are involved in formation of enzyme conformation [Ranieri-Raggi 2003]; tetramer (4 * 80000, stabilized by phosphate) [Ranieri-Raggi 2003]; presence of two species of 173 kDa and 309 kDa being consistent with the existence of a dimer-tetramer equilibrium [Martini 2007]; tetramer (2 * 85000 (catalytic subunits) + 2 * 70000 (histidine-proline-rich-glycoprotein subunits)) [Mangani 2007]
Molecular weight in Oryctolagus cuniculus: 320000 Da (calculation from sedimentation constant and diffusion coefficient) [Lee 1957a]; 310000 Da [Martini 2001]; 80000 Da (4 * 80000, stabilized by phosphate) [Ranieri-Raggi 2003]; 309000 Da [Ranieri-Raggi 2003]; 70000 Da (2 * 85000 (catalytic subunits) + 2 * 70000 (histidine-proline-rich-glycoprotein subunits)) [Mangani 2007]; 85000 Da (2 * 85000 (catalytic subunits) + 2 * 70000 (histidine-proline-rich-glycoprotein subunits)) [Mangani 2007]
pH optimum in Oryctolagus cuniculus: 6.4 (pH optimum about 6, depending on purification procedure and buffer) [Lee 1957c]; treatment of the enzyme with trinitrobenzene sulfonic acid at pH 7.2 results in a progressive increase in activity at pH 7.1, no effect on activity at pH 6.5 [Martini 2001]; 6.5 [Martini 2001, Ranieri-Raggi 2003]
pH range in Oryctolagus cuniculus: 5.5-7.5 [Lee 1957c]
Temperature optimum in Oryctolagus cuniculus: 20 °C (assay at) [Martini 2001, Ranieri-Raggi 2003]
pH stability in Oryctolagus cuniculus: 6.8 (highest stability) [Lee 1957c]
Stability in Oryctolagus cuniculus: repeated freezing and thawing, stable [Lee 1957c]; EDTA stabilizes the purified enzyme during storage [Ranieri-Raggi 2003]; enzyme is associated to the histidine-proline-rich-glycoprotein HPRG via its catalytic subunit in a protein-protein complex, which is critical for the enzyme stability [Ranieri-Raggi 2003]; phosphate stabilizes the tetrameric structure of the enzyme [Ranieri-Raggi 2003]; an apparent 10000 Da reduction in molecular mass of the native 85000 Da enzyme subunit with its conversion to a 75000 Da core is observed on storage of AMPD [Mangani 2007]
Storage in Oryctolagus cuniculus: storage of the muscle material as well as the purified enzyme increases the enzyme activity due to limited proteolytic cleavage [Martini 2001]; 4°C, purified enzyme, loss of 50% activity within 1 week in absence of EDTA, in presence of EDTA it is stable for 10 days, fragmentation occurs at 4°C [Ranieri-Raggi 2003]
Purification in Oryctolagus cuniculus: both native enzyme and its histidine-proline-rich-glycoprotein HPRG component, the latter being completely separated from the enzyme and its catalytic subunit by Zn2+-affinity chromatography including presence of 1 M KCl [Ranieri-Raggi 2003]
Names used in Oryctolagus cuniculus: AmpD [Martini 2007, Mangani 2007]; AMPD1 [Ronca 2018]; muscle AMP deaminase [Ronca 2018]

References:
[Lee 1957a] Lee, Y. 5'-Adenylic acid deaminase. I. Isolation of the crystalline enzyme from rabbit skeletal muscle (1957), J. Biol. Chem., 227, 987-992.
[Lee 1957b] Lee, Y. 5'-Adenylic acid deaminase. II. Homogeneity and physiochemical properties (1957), J. Biol. Chem., 227, 993-998.
[Lee 1957c] Lee, Y. 5'-Adenylic acid deaminase. III. Properties and kinetic studies (1957), J. Biol. Chem., 227, 999-1007.
[Lian 1978] Lian, C.; Harkness, D.R. The kinetic properties of adenylate deaminase from human erythrocytes (1978), Biochim. Biophys. Acta, 341, 27-40.
[Yun 1978] Yun, S.; Suelter, C.H. Human erythrocyte 5-AMP aminohydrolase. Purification and characterization (1978), J. Biol. Chem., 253, 404-408.
[Nathans 1979] Nathans, G.R.; Chang, D.; Deuel, T.F. AMP deaminase from human erythrocytes (1979), Methods Enzymol., 51, 497-502.
[Ogasawara 1982] Ogasawara, N.; Goto, H.; Yamada, Y.; Watanabe, T.; Asano, T. AMP deaminase isozymes in human tissues (1982), Biochim. Biophys. Acta, 714, 298-306.
[Stankiewicz 1981] Stankiewicz, A. AMP-deaminase from human skeletal muscle. Subunit structure, amino-acid composition and metal content of the homogenous enzyme (1981), Int. J. Biochem., 13, 1177-1183.
[Raggi 1987] Raggi, A.; Ranieri-Raggi, M. Regulatory properties of AMP deaminase isoenzymes from rabbit red muscle (1987), Biochem. J., 242, 875-879.
[Kaletha 1988] Kaletha, K.; Nowak, G. Developmental forms of human skeletal-muscle AMP deaminase. The kinetic and regulatory properties of the enzyme (1988), Biochem. J., 249, 255-261.
[Mahnke-Zizelman 1998] Mahnke-Zizelman, D.K.; Tullson, P.C.; Sabina, R.L. Novel aspects of tetramer assembly and N-terminal domain structure and function are revealed by recombinant expression of human AMP deaminase isoforms (1998), J. Biol. Chem., 273, 35118-35125.
[Bausch-Jurken 1995] Bausch-Jurken, M.T.; Sabina, R.L. Divergent N-terminal regions in AMP deaminase and isoform-specific catalytic properties of the enzymes (1995), Arch. Biochem. Biophys., 321, 372-380.
[Ranieri-Raggi 1995] Ranieri-Raggi, M.; Ronca, F.; Sabbatini, A.; Raggi, A. Regulation of skeletal-muscle AMP deaminase: involvement of histidine residues in the pH-dependent inhibition of the rabbit enzyme by ATP (1995), Biochem. J., 309, 845-852.
[Nowak 1992] Nowak, G.; Kaletha, K. Purification and properties of AMP-deaminase from human kidney (1992), Biochem. Med. Metab. Biol., 47, 232-241.
[Nagel-Starczynowska 1993] Nagel-Starczynowska, G.; Kaletha, K. AMP-deaminase from human uterine smooth muscle: the effect of DTNB treatment on kinetic and regulatory properties of the enzyme (1993), Biochim. Biophys. Acta, 1164, 261-267.
[Thakkar 1994] Thakkar, J.K.; Janero, D.R.; Sharif, H.M.; Hreniuk, D.; Yarwood, C. Cardiac adenylate deaminase: molecular, kinetic and regulatory properties under phosphate-free conditions (1994), Biochem. J., 300, 359-363.
[Martini 2001] Martini, D.; Ranieri-Raggi, M.; Sabbatini, A.R.; Raggi, A. Regulation of skeletal muscle AMP deaminase: lysine residues are critical for the pH-dependent positive homotropic cooperativity behaviour of the rabbit enzyme (2001), Biochim. Biophys. Acta, 1544, 123-132.
[Ranieri-Raggi 2003] Ranieri-Raggi, M.; Martini, D.; Sabbatini, A.R.; Moir, A.J.; Raggi, A. Isolation by zinc-affinity chromatography of the histidine-proline-rich-glycoprotein molecule associated with rabbit skeletal muscle AMP deaminase. Evidence that the formation of a protein-protein complex between the catalytic subunit and the novel component is critical for the stability of the enzyme (2003), Biochim. Biophys. Acta, 1645, 81-88.
[Szydlowska 2002] Szydlowska, M.; Nagel-Starczynowska, G.; Rybakowska, I.; Swieca, A.; Kaletha, K. Human liver AMP-deaminase - oligomeric forms of the enzyme (2002), Mol. Cell. Biochem., 241, 81-86.
[Mahnke 2005] Mahnke, D.K.; Sabina, R.L. Calcium activates erythrocyte AMP deaminase [isoform E (AMPD3)] through a protein-protein interaction between calmodulin and the N-terminal domain of the AMPD3 polypeptide (2005), Biochemistry, 44, 5551-5559.
[Lucia  2006] Lucia , L.A.; Martin M. , M.M.; Esteve-Lanao , E.J.; San Juan A. , S.J.; Rubio J. , R.J.; Olivan , O.J.; Arenas , A.J. C34T mutation of the AMPD1 gene in an elite white runner (2006), Br. J. Sports Med., 40, e7-e7.
[Kolek 2005] Kolek, M.J.; Carlquist, J.F.; Thaneemit-Chen, S.; Lazzeroni, L.C.; Whiting, B.M.; Horne, B.D.; Muhlestein, J.B.; Lavori, P.; Anderson, J.L. The role of a common adenosine monophosphate deaminase (AMPD)-1 polymorphism in outcomes of ischemic and nonischemic heart failure (2005), J. Card. Fail., 11, 677-683.
[Dutka 2004] Dutka, P.; Szydlowska, M.; Chodorowski, Z.; Rybakowska, I.; Nagel-Starczynowska, G.; Kaletha, K. AMP-deaminase from normal and cirrhotic human liver: a comparative study (2004), Mol. Cell. Biochem., 262, 119-126.
[Szydlowska 2004] Szydlowska, M.; Sledzinski, Z.; Krzyzanowski, M.; Nagel-Starczynowska, G.; Kaletha, K. Comparative immunologic and kinetic evaluation of AMP-deaminase isolated from normal human liver and hepatocellular carcinoma (HCC) (2004), Nucleosides Nucleotides Nucleic Acids, 23, 1537-1539.
[Martini 2007] Martini, D.; Ranieri-Raggi, M.; Sabbatini, A.R.; Moir, A.J.; Polizzi, E.; Mangani, S.; Raggi, A. Characterization of the metallocenter of rabbit skeletal muscle AMP deaminase. A new model for substrate interactions at a dinuclear cocatalytic Zn site (2007), Biochim. Biophys. Acta, 1774, 1508-1518.
[Mangani 2007] Mangani, S.; Benvenuti, M.; Moir, A.J.; Ranieri-Raggi, M.; Martini, D.; Sabbatini, A.R.; Raggi, A. Characterization of the metallocenter of rabbit skeletal muscle AMP deaminase. Evidence for a dinuclear zinc site (2007), Biochim. Biophys. Acta, 1774, 312-322.
[Sabina 2006] Sabina, R.L.; Waldenstroem, A.; Ronquist, G. The contribution of Ca2+ calmodulin activation of human erythrocyte AMP deaminase (isoform E) to the erythrocyte metabolic dysregulation of familial phosphofructokinase deficiency (2006), Haematologica, 91, 652-655.
[Sabbatini 2006] Sabbatini, A.R.; Toscano, A.; Aguennouz, M.; Martini, D.; Polizzi, E.; Ranieri-Raggi, M.; Moir, A.J.; Migliorato, A.; Musumeci, O.; Vita, G.; Raggi, A. Immunohistochemical analysis of human skeletal muscle AMP deaminase deficiency. Evidence of a correlation between the muscle HPRG content and the level of the residual AMP deaminase activity (2006), J. Muscle Res. Cell Motil., 27, 83-92.
[Roszkowska 2008] Roszkowska, A.; Klimek, J.; Kaletha, K. Expression patterns of AMP-deaminase and cytosolic 5'-nucleotidase genes in human term placenta (2008), Mol. Cell. Biochem., 311, 249-251.
[Sabina 2009] Sabina, R.L.; Wandersee, N.J.; Hillery, C.A. Ca2+-CaM activation of AMP deaminase contributes to adenine nucleotide dysregulation and phosphatidylserine externalization in human sickle erythrocytes (2009), Br. J. Haematol., 144, 434-445.
[Szydlowska 2008] Szydlowska, M.; Roszkowska, A. Expression patterns of AMP-deaminase isozymes in human hepatocellular carcinoma (HCC) (2008), Mol. Cell. Biochem., 318, 1-5.
[Borkowski 2008a] Borkowski, T.; Orlewska, C.; Slominska, E.M.; Yuen, A.; Lipinski, M.; Rybakowska, I.; Foks, H.; Kaletha, K.K.; Yacoub, M.H.; Smolenski, R.T. Pharmacological inhibition of AMP-deaminase in rat cardiac myocytes (2008), Nucleosides Nucleotides Nucleic Acids, 27, 867-871.
[Lindell 2010] Lindell, S.; Maechling, S.; Sabina, R. Synthesis and biochemical testing of 3-(carboxyphenylethyl)imidazo[2,1-f] [1,2,4]triazines as inhibitors of AMP deaminase (2010), ACS Med. Chem. Lett., 1, 286-289.
[Taegtmeyer 2009] Taegtmeyer, A.B.; Breen, J.B.; Rogers, P.; Johnson, P.H.; Smith, J.; Smolenski, R.T.; Banner, N.R.; Yacoub, M.H.; Barton, P.J. Effect of adenosine monophosphate deaminase-1 C34T allele on the requirement for donor inotropic support and on the incidence of early graft dysfunction after cardiac transplantation (2009), Am. J. Cardiol., 103, 1457-1462.
[Swieca 2010] Swieca, A.; Rybakowska, I.; Milczarek, R.; Klimek, J.; Kaletha, K. AMP-deaminase from developing human placenta (2010), Placenta, 31, 460-462.
[Rybakowska 2011] Rybakowska, I.; Swieca, A.; Milczarek, R.; Klimek, J.; Kaletha, K. AMP-deaminase from human preterm placenta - kinetic regulatory properties of enzyme (2011), Placenta, 32, 704-707.
[Rybakowska 2015] Rybakowska, I.; Szydlowska, M.; Szrok, S.; Bakula, S.; Kaletha, K. AMP-deaminase from thymus of patients with myasthenia gravis (2015), Nucleosides Nucleotides Nucleic Acids, 34, 229-234.
[Ronca 2018] Ronca, F.; Raggi, A. Role of the HPRG component of striated muscle AMP deaminase in the stability and cellular behaviour of the enzyme (2018), Biomolecules, 8, E79 .
[Rybakowska 2016] Rybakowska, I.M.; Bakula, S.; Kaletha, K. Isozymes of AMP-deaminase in muscles Myasthenia Gravis patients (2016), Int. J. Pept. Res. Ther., 22, 511-515 .
[Kouzu 2015] Kouzu, H.; Miki, T.; Tanno, M.; Kuno, A.; Yano, T.; Itoh, T.; Sato, T.; Sunaga, D.; Murase, H.; Tobisawa, T.; Ogasawara, M.; Ishikawa, S.; Miura, T. Excessive degradation of adenine nucleotides by up-regulated AMP deaminase underlies afterload-induced diastolic dysfunction in the type 2 diabetic heart (2015), J. Mol. Cell. Cardiol., 80, 136-145 .
[Joshi 2016] Joshi, P.R.; Apitz, T.; Zierz, S. Normal activities of AMP-deaminase and adenylate kinase in patients with McArdle disease (2016), Neurol. Res., 38, 1052-1055 .